Complex: IKBKE-MAVS-TBK1 complex
Species: Homo sapiens
Database: CORUM
Description: MAVS aggregation induced by SeV virus infection recruits TBK1 and IKKepsilon for phosphorylation and activation. SARS-CoV-2 N protein interfered with the association between MAVS and TBK1-IKKepsilon and disrupts MAVS-TBK1-IKKepsilon complex formation.
Synonyms: MAVS-TBK1-IKKepsilon complex
Functions: pattern recognition receptor signaling pathway; modulation by virus of host process; positive regulation of type I interferon production; RIG-I signaling pathway; innate immune response; defense response to virus
Cell line: HEK293T and A549 cells, infected with SeV
Purification: anti bait coimmunoprecipitation
Reference: PMID 34239064

Subunits (3):
- IKBKE (inhibitor of nuclear factor kappa B kinase subunit epsilon): Inhibitor of nuclear factor kappa-B kinase subunit epsilon
- MAVS (mitochondrial antiviral signaling protein): Mitochondrial antiviral-signaling protein
- TBK1 (TANK binding kinase 1): Serine/threonine-protein kinase TBK1
